Relations of Homo sapiens KCNMB1 in HumanCyc, through Pathway Commons
Pathway Commons derived these pairs by rule from the database's reactions. Any PMIDs belong to those reactions, and may not test the pair.

KCNMB1 catalyses a step that follows the step catalysed by SLC24A1.
KCNMB1 catalyses a step that precedes the step catalysed by SLC24A1.
KCNMB1 controls transport of the chemical potassium(1+) [PMID 9023774, 9230439, 9452476, 9831708, 10025409, 10219239 and 51 more].